Lipopolysaccharide Is a 4-Aminoarabinose Donor to Exogenous Polyisoprenyl Phosphates through the Reverse Reaction of the Enzyme ArnT
Lipopolysaccharide Is a 4-Aminoarabinose Donor to Exogenous Polyisoprenyl Phosphates through the Reverse Reaction of the Enzyme ArnT. Beth A. Scarbrough, et al. ACS Omega. 2021 Oct 5;6(39):25729-25741. PMC8495848, F1

Biosynthetic pathway of lipid A modification with l-4-aminoarabinose in E. coli. Fluorescently labeled BP (2CN-BP) was used to probe endogenous enzyme activity within E. coli membrane fractions.
